Organism: Burkholderia thailandensis (strain ATCC 700388 / DSM 13276 / CCUG 48851 / CIP 106301 / E264)

Sub-pathway: L-kynurenine from L-tryptophan
Step 2 of 2: Kynurenine formamidase, gene kynB (BTH_I0711), UniProt Q2T0N2, EC 3.5.1.9
  N-formyl-L-kynurenine + H2O = L-kynurenine + formate + H(+) [RHEA:13009]
  Cofactors: Zn(2+)
  Function: Catalyzes the hydrolysis of N-formyl-L-kynurenine to L-kynurenine, the second step in the kynurenine pathway of tryptophan degradation.
  Evidence for the pathway: by sequence model

Pathway: L-tryptophan degradation via kynurenine pathway (amino-acid degradation) in Burkholderia thailandensis (strain ATCC 700388 / DSM 13276 / CCUG 48851 / CIP 106301 / E264).
